# IPO9-RAN complex

Organism: Homo sapiens
Source: CORUM
Cell line: HeLa cells
Purification: affinity chromatography technology
Reference: PMID 11823430

The import receptor IPO9 binds its substrates hepatocellular carcinoma-associated protein, the ribosomal proteins S3, S7, S9 and L19, the heat shock protein HSP27 and the core histone H2B only in the absence of RanGTP, i.e. in the cytoplasm, and release them upon interaction with RanGTP which should happen in the nucleus where the RanGTP concentration is predicted to be high.

Subunits (2):
- IPO9 (importin 9): Importin-9
- RAN (RAN, member RAS oncogene family): GTP-binding nuclear protein Ran

Synonyms: RanBP9-RanGTP complex
Functions: nucleus; cytoplasm; ribosomal protein import into nucleus
